beta-homovaline-beta-homoalanine-beta-homoleucine (cpd23800) in ModelSEED biochemistry

formula C17H33N3O4, charge 0, mass 343.0; SMILES CC(C)C[C@@H](CC(=O)[O-])NC(=O)C[C@H](C)NC(=O)C[C@@H]([NH3+])C(C)C; InChIKey IUVBKBWWRUPUTB-MELADBBJSA-N

MetaCyc CPD-13260

Formed in:
- H2O [inside] + ATP [inside] + beta-homovaline-beta-homoalanine-beta-homoleucine [outside] => ADP [inside] + Phosphate [inside] + H+ [inside] + beta-homovaline-beta-homoalanine-beta-homoleucine [inside] (rxn18643, EC 3.6.3.23)
Consumed in:
- H2O + beta-homovaline-beta-homoalanine-beta-homoleucine <=> L-beta-Leucine + beta-homoalanine-beta-homoleucine (rxn22777, EC 3.4.11.25)